ABCG5-ABCG8 sterol transporter
Homo sapiens, CORUM

Synonyms: ABCG5-ABCG8 complex
Functions: ATP binding; sterol transport
Cell line: in vitro
Purification: molecular sieving
Reference: PMID 20210363

Subunits (2):
- ABCG5 (ATP binding cassette subfamily G member 5): ATP-binding cassette sub-family G member 5
- ABCG8 (ATP binding cassette subfamily G member 8): ATP-binding cassette sub-family G member 8
